Relations of Homo sapiens SCRIB in Comparative Toxicogenomics Database, through Pathway Commons
This database curates links between chemicals and genes. Its gene-to-gene pairs are inferred by rule, often only because both genes are linked to the same chemical, so the cited papers may not show a direct effect.

SCRIB has its expression controlled by FGF2 [PMID 37664457]; INS [PMID 28628672]; NAT10 [PMID 35877022].
SCRIB has its state changed by AQP7 [PMID 11972053, 32406909]; AQP9 [PMID 11972053, 19341753, 32406909]; AS3MT [PMID 28537708, 32406909]; CTSL [PMID 23968587, 32406909]; GSTO1 [PMID 16930657, 32406909]; OGA; PNP [PMID 12928150, 19248796, 32406909]; SLCO1B1 [PMID 16479312, 32406909].
SCRIB is affected by (+)-catechin [PMID 24763279]; 17beta-estradiol [PMID 27026707]; 2,2',4,4'-Tetrabromodiphenyl ether [PMID 31675489]; 2,4,6-tribromophenol [PMID 31675489]; 3,3',5,5'-tetrabromobisphenol A [PMID 31675489]; 3-isobutyl-1-methyl-7H-xanthine [PMID 28628672]; 4,4'-sulfonyldiphenol [PMID 28628672, 31945527]; Arsenic [PMID 25304211]; CGP 52608 [PMID 28238834]; FR900359 [PMID 37730182]; N(alpha)-methyl-L-tryptophan [PMID 31054353]; Resveratrol [PMID 23557933]; acrolein [PMID 32699268]; acrylamide [PMID 32763439]; alpha-pinene [PMID 32699268]; arsenite(3-) [PMID 32406909]; atrazine [PMID 22378314]; bisphenol A [PMID 31601247, 31675489]; bisphenol F [PMID 28628672]; caffeine [PMID 35688186]; cobalt dichloride [PMID 19320972]; coumarin [PMID 35688186]; decabromodiphenyl ether [PMID 31675489]; dexamethasone [PMID 28628672]; dicrotophos [PMID 28302478].
SCRIB is affected by disodium selenite [PMID 18175754]; enzyme inhibitor [PMID 23301498]; ethanol [PMID 20621659]; ethyl methanesulfonate [PMID 23649840]; formaldehyde [PMID 23649840]; indometacin [PMID 28628672]; ivermectin [PMID 32959892]; methyl methanesulfonate [PMID 23649840]; ozone [PMID 32699268, 35430440]; paracetamol [PMID 22230336, 33387578]; quercetin [PMID 35688186]; sodium arsenite [PMID 34032870]; sunitinib [PMID 31533062]; valproic acid [PMID 29154799]; volatile organic compound [PMID 32699268].
SCRIB is in a complex with G3BP1; RORA.